A biochemical reaction

Equation
6-Oxocyclohex-1-ene-1-carbonyl-CoA + 2 H2O <=> 3-Hydroxypimeloyl-CoA

Compounds
- H2O (C00001, H2O)
- 3-Hydroxypimeloyl-CoA (C06714, C28H46N7O20P3S)
- 6-Oxocyclohex-1-ene-1-carbonyl-CoA (C09821, C28H42N7O18P3S)

Substrate-product pairs
- 3-Hydroxypimeloyl-CoA / 6-Oxocyclohex-1-ene-1-carbonyl-CoA (RC01431)

Pathways
- Benzoate degradation (map00362)
- Metabolic pathways (map01100)
- Microbial metabolism in diverse environments (map01120)
- Degradation of aromatic compounds (map01220)

Modules
- Benzoyl-CoA degradation, benzoyl-CoA => 3-hydroxypimeloyl-CoA (M00541)

This reaction is 6-oxocyclohex-1-ene-1-carbonyl-CoA hydrolase (decyclizing).
KEGG reaction R05594

Enzymes
- 6-oxocyclohex-1-ene-1-carbonyl-CoA hydratase (EC 3.7.1.21)

Orthologs
- 6-oxocyclohex-1-ene-carbonyl-CoA hydrolase (oah, K07539)

Comment
- two-step reaction (see R10696+R05593)

Cross-references
- RHEA: 39654 40070
